MNXR201160: reaction in the MetaNetX namespace

Reaction: alpha-D-glucose (MNXM1105027) + D-glucose (MNXM1364061) = kojibiose (MNXM736546) + H2O (WATER)
Mass and charge balanced.

The same reaction in each source database:
- Rhea 68804: kojibiose + H2O = alpha-D-glucose + D-glucose
